Type: natural product

Targets:
- acetylcholinesterase (Yt blood group) [ACHE] (inhibitor, inhibition; pIC50 7.9; human)
- CFTR [CFTR] (activator, potentiation, non-selective; human)
- CYP1A1 [CYP1A1] (inhibitor, inhibition; pKi 6.4; human; PMID 21482471)
- CYP1B1 [CYP1B1] (inhibitor, inhibition; pKi 7.2; human; PMID 21482471)
- transthyretin [TTR] (binding; pKd 6.6; human; PMID 26214366)

Ligand: apigenin